Enteroaggregative Escherichia coli (EAEC) infection
KEGG disease H01312
Category: Bacterial infectious disease

Enteroaggregative Escherichia coli (EAEC or EAggEC) infection is a cause of traveler's diarrhea and persistent watery diarrhea in young children and patients infected with HIV. EAEC adheres to the small intestine via aggregative adherence fimbriae. The adherent rods resemble stacked bricks and result in shortening of microvilli. Approximately 40% of EAEC strains produce a heat-stable toxin, EAST1.

## Pathogens
- Escherichia coli (EAEC)

## Classification
- Human diseases in ICD-11 classification > 01 Certain infectious or parasitic diseases > Gastroenteritis or colitis of infectious origin > Bacterial intestinal infections > 1A03  Intestinal infections due to Escherichia coli
- Genome-based classification of infectious diseases > Bacterial infections > Infections caused by enterobacteria

## Cross-references
- ICD-11: 1A03.Y
- MeSH: D004927

## References
- Okeke IN and Nataro JP. Enteroaggregative Escherichia coli. Lancet Infect Dis 1:304-13 (2001) doi:10.1016/S1473-3099(01)00144-X
- Huang DB et al. A review of an emerging enteric pathogen: enteroaggregative Escherichia coli. J Med Microbiol 55:1303-11 (2006) doi:10.1099/jmm.0.46674-0
